G2/M_transition-checkpoint
Type: phenotype
Organism: Homo sapiens
Identifier: SIGNOR-PH146

Curated causal relations that act on it:
1. BRCA1-C complex (complex: manganese(2+), zinc(2+), double-stranded DNA, RBBP8, MRE11/RAD50/NBS1, BRCA1-BARD1 complex) up-regulates G2/M_transition-checkpoint (phenotype) (indirect).
  Evidence (PMID 16391231; Homo sapiens, HeLa cell): This result implies that the BRCA1/BARD1–RMN–CtIP complex is required for activation of the G2/M checkpoint.
2. DCK (Deoxycytidine kinase) up-regulates G2/M_transition-checkpoint (phenotype) (indirect).
  Evidence (PMID 27879648): Deoxycytidine kinase (dCK) is a key enzyme in deoxyribonucleoside salvage and the anti-tumor activity for many nucleoside analogs. dCK is activated in response to ionizing radiation (IR)-induced DNA damage and it is phosphorylated on Serine 74 by the Ataxia-Telangiectasia Mutated (ATM) kinase in order to activate the cell cycle G2/M checkpoint.